# OSBPL10, oxysterol binding protein-like 10 (Macaca mulatta)

Lipid-related gene in the LIPID MAPS Proteome Database (LMP014460). Gene ID 703555. UniProt F6UA30.

Alternate names: oxysterol binding protein-like 10;
Map Location: chromosome:2
Similarity: Belongs to the OSBP family.
GO function: cholesterol binding (IEA)
GO process: lipid transport (IEA)
Domains: Oxysterol-binding protein; Oxysterol-binding protein, conserved site; Pleckstrin homology domain; Pleckstrin homology-like domain